# Brinzolamide Drug Metabolism (SMP0130889, PW132557)

Organism: Homo sapiens
Category: Metabolite Pathway / Metabolic

## Summary
Brinzolamide is a drug that is not metabolized by the human body as determined by current research and biotransformer analysis. Brinzolamide passes through the liver and is then excreted from the body mainly through the kidney.

## Proteins
Solute carrier organic anion transporter family member 1B1 (SLCO1B1, Q9Y6L6)

## Compounds and other labels in the diagram
Brinzolamide; Liver

## References
PMID 29126136, PMID 10358072, PMID 10601278, PMID 10644574